NPM1P8 (Homo sapiens): relations recorded in Comparative Toxicogenomics Database
Gene-to-gene relations here were derived automatically, often by joining two papers through a shared chemical. They need not mean that one gene acts on the other.

NPM1P8 has its expression controlled by INS [PMID 28628672].
NPM1P8 is affected by 3-isobutyl-1-methyl-7H-xanthine [PMID 28628672]; bisphenol A [PMID 28628672]; bisphenol F [PMID 28628672]; dexamethasone [PMID 28628672]; indometacin [PMID 28628672].